MNXR195444: Glycolate oxidase

Reaction: Menaquinol 8 + glyoxylate = MK-8 + glycolate
Mass and charge balanced.
Compounds:
- Menaquinol 8 (MNXM1368769; biggM:mql8), C51H74O2, charge 0, SMILES CC(C)=CCCC(C)=CCCC(C)=CCCC(C)=CCCC(C)=CCCC(C)=CCCC(C)=CCCC(C)=CCC1=C(O)C2=C(C=CC=C2)C(O)=C1C
- glyoxylate (MNXM69; chebi:36655), C2HO3, charge -1, SMILES O=CC(=O)[O-]
- MK-8 (MNXM1370053; chebi:205208), C51H72O2, charge 0, SMILES CC(C)=CCCC(C)=CCCC(C)=CCCC(C)=CCCC(C)=CCCC(C)=CCCC(C)=CCCC(C)=CCC1=C(C)C(=O)C2=C(C=CC=C2)C1=O
- glycolate (MNXM222; chebi:29805), C2H3O3, charge -1, SMILES O=C([O-])CO

The same reaction in each source database:
- BiGG GLYCTO3 (Glycolate oxidase): Glyoxylate + Menaquinol 8 = Glycolate C2H3O3 + Menaquinone 8
